# ENY2
Organism: Homo sapiens
Identifier: Q9NPA8
Protein name: Transcription and mRNA export factor ENY2

Regulation collected from pathway and interaction resources:
1. hsa-miR-31 targets the mRNA of ENY2 [miRecords; PMID 20980827]
2. hsa-miR-31* targets the mRNA of ENY2 [miRecords; PMID 20980827]
3. Binding partners, no direction known: ATXN7L3 [HINT, HuRI, IntAct; PMID 33961781, 35271311, 32296183]; MCM3AP [HINT, HPRD, SPIKE; PMID 22307388, 35271311, 16169070]

Intercellular roles and location: intracellular